pdx1 (ZFIN:ZDB-GENE-990415-122)
GO-CAM causal activity model. Organism: Danio rerio.

Annotated activities:
- pdx1 acts causally upstream of or within determination of pancreatic left/right asymmetry [PMID 11477692]
- pdx1 acts causally upstream of or within determination of digestive tract left/right asymmetry [PMID 11477692]
- pdx1 acts causally upstream of or within endocrine pancreas development [PMID 22034951]
- pdx1 acts causally upstream of or within determination of liver left/right asymmetry [PMID 11477692]
- pdx1 acts causally upstream of or within glucose homeostasis [PMID 26963759]
- pdx1 acts causally upstream of or within pancreas development [PMID 11477692]